LY367385
Type: synthetic organic

Targets:
1. mGlu1 receptor [Grm1] (antagonist, selective; pKi 5.9; rat; PMID 12695537)
2. mGlu1 receptor [GRM1] (antagonist; pIC50 5.1; human)